Modular reconstruction and optimization of the trans-4-hydroxy-L-proline synthesis pathway in Escherichia coli
Modular reconstruction and optimization of the trans-4-hydroxy-L-proline synthesis pathway in Escherichia coli. Zhenyu Zhang, et al. Microb Cell Fact. 2022;21:159. PMC9367115, F1

Engineered metabolic pathway for the production of t4Hyp in E. coli. putA (encoding proline dehydrogenase), sucCD (encoding ketoglutarate dehydrogenase complex), aceA (encoding isocitrate lyase), proB74 (encoding feedback resistant γ-glutamate kinase), proA (encoding glutamate-5-semialdehyde dehydrogenase), proC (encoding pyrroline-5-carboxylate reductase), MBP-p4h (encoding proline-4-hydroxylase from Dactylosporangium sp with MBP), acs (encoding acetyl-CoA synthetase), gltA (encoding citrate synthase), icd (encoding isocitrate dehydrogenase), lgox (encoding L-glutamate oxidase)
